Organism: Homo sapiens

Complexes listed under this subunit:
- [this subunit] x2 [PDB; PDB:5j6d, PDB:9he3]
- 5-HT_byTPH1_and_SLC6A4: [this subunit], SLC6A4 [CellChatDB, CellPhoneDB]

Subunit: TPH1